Organism: Homo sapiens

Regulation collected from pathway and interaction resources:
1. HIF1A (Hypoxia-inducible factor 1-alpha) regulates transcription of [this gene product] [HTRIdb; PMID 19828020]
2. YY1 (Transcriptional repressor protein YY1) represses transcription of [this gene product] [TFactS; PMID 17438126]
3. Binding partners, no direction known: TNNC1 [BioGRID, HINT, HPRD; PMID 7103951, 24333682, 33961781]; TNNT1 [HPRD, HuRI; PMID 9448267, 9724539]; TRIM63 [HINT, Lit-BM-17, SPIKE; PMID 15967462, 18157088]

Intercellular roles and location: intracellular
NetPath pathways: Thymic stromal lymphopoietin (TSLP)

Target: TNNI2
Identifier: P48788
Protein name: Troponin I, fast skeletal muscle